Generalized schematic presentation of signaling pathways targeted by molecular therapies in malignant glioma
Targeted Therapies for Malignant Glioma. Ronald W. Mercer, et al. BioDrugs. ;23(1):25-35. PMC2669548, Fig. 1

A generalized schematic presentation of signaling pathways targeted by molecular therapies in malignant glioma. Receptor tyrosine kinases (RTKs) are shown in their activated (dimerized) form, binding ligand. The diagram illustrates pathways that are activated upon receptor activation. Many receptors share common intracellular effectors (i.e. Ras, AKT, protein kinase C [PKC], etc.) and no single intracellular pathway is exclusive to a particular receptor. Arrowheads indicate the activation of an intracellular molecule and/or a cellular response. A line with a blunted end corresponds to the inhibition of a cellular molecule and/or signaling pathway. As shown, molecular therapies have been designed to inhibit signaling pathways at different stages of the cellular response. Some therapies, such as bevacizumab, target angiogenesis at the level of the receptor by antagonizing VEGF-VEGFR interactions. Others, such as temsirolimus, target effectors (mTOR) that are downstream in a cellular response. AKT is a serine/threonine protein kinase (also known as protein kinase B [PKB]) with pleiotropic effects on cell survival and growth. Raf is a serine/threonine protein kinase with pleiotropic effects on cell survival, differentiation, and proliferation. Ras is a small G protein, ‘a GTPase’, which acts as a second messenger by catalyzing the hydrolysis of GTP to guanosine diphosphate. EGFR =epidermal growth factor receptor; ERK =extracellular regulated kinase (also known as mitogen activated protein kinase [MAPK]); FT =farnesyltransferase; GTP =guanosine tripho-sphate; MEK =MAP-ERK kinase; mTOR =mammalian target of rapamycin; PDGFR =platelet-derived growth factor receptor; PI3K =phosphoinositide-3-kinase; PIP2 =phosphatidylinositol-4,5-biphosphate; PIP3 =phosphatidylinositol-3,4,5-triphosphate; PTEN =phosphatase and tensin homologue deleted on chromosome 10; VEGF =vascular endothelial growth factor; VEGFR =vascular endothelial growth factor receptor.

Possible Homo sapiens genes, matched automatically to the figure's text: EGFR, PTEN, MTOR
